# spermatid perinuclear RNA-binding protein
KEGG ortholog K13200
Symbol: STRBP

Functional classification
- KEGG Orthology (KO) > Brite Hierarchies > Protein families: genetic information processing > Spliceosome
- Spliceosome > Other splicing related proteins > Spliceosome associated proteins (SAPs) > RNA binding proteins (RBPs)

Genes in model organisms
- Homo sapiens (human): STRBP
- Mus musculus (house mouse): Strbp
- Rattus norvegicus (rat): Strbp
- Danio rerio (zebrafish): strbp

References
- Pires-daSilva A et al. Mice deficient for spermatid perinuclear RNA-binding protein show neurologic, spermatogenic, and sperm morphological abnormalities. Dev Biol 233:319-28 (2001) PMID:11336498
